EGF-EGFR-PLCG-calcineurin signaling pathway
KEGG network element N00147, Homo sapiens
Type: Reference

[Definition]
EGF -> EGFR -> PLCG -> IP3 -> Ca2+ -> CALM == CN -> NFAT

[Steps]
Step 1: EGF activates EGFR.
Step 2: EGFR activates PLCG (PLCG1, PLCG2).
Step 3: PLCG leads to IP3 (D-myo-Inositol 1, 4, 5-trisphosphate).
Step 4: IP3 leads to Ca2+ (Calcium cation).
Step 5: Ca2+ activates CALM (CALM1, CALM2, CALM3).
Step 6: CALM forms a complex with CN (PPP3CA, PPP3CB, PPP3CC, PPP3R1, PPP3R2).
Step 7: CN activates NFAT (NFATC1, NFATC2, NFATC3, NFATC4).

[Metabolites]
D-myo-Inositol 1,4,5-trisphosphate (C01245)
Calcium cation (C00076)

[Genes]
EGF; epidermal growth factor (GeneID 1950)
EGFR; epidermal growth factor receptor (GeneID 1956)
PLCG1; phospholipase C gamma 1 (GeneID 5335)
PLCG2; phospholipase C gamma 2 (GeneID 5336)
CALM1; calmodulin 1 (GeneID 801)
CALM2; calmodulin 2 (GeneID 805)
CALM3; calmodulin 3 (GeneID 808)
PPP3CA; protein phosphatase 3 catalytic subunit alpha (GeneID 5530)
PPP3CB; protein phosphatase 3 catalytic subunit beta (GeneID 5532)
PPP3CC; protein phosphatase 3 catalytic subunit gamma (GeneID 5533)
PPP3R1; protein phosphatase 3 regulatory subunit B, alpha (GeneID 5534)
PPP3R2; protein phosphatase 3 regulatory subunit B, beta (GeneID 5535)
NFATC1; nuclear factor of activated T-cells 1 (GeneID 4772)
NFATC2; nuclear factor of activated T-cells 2 (GeneID 4773)
NFATC3; nuclear factor of activated T-cells 3 (GeneID 4775)
NFATC4; nuclear factor of activated T-cells 4 (GeneID 4776)

[Network maps]
Calcium signaling (cancer) (nt06220)
Kaposi sarcoma-associated herpesvirus (KSHV) (nt06164)

[Pathways]
Calcium signaling pathway (hsa04020)

[References]
Roderick HL and Cook SJ. Ca2+ signalling checkpoints in cancer: remodelling Ca2+ for cancer cell proliferation and survival. Nat Rev Cancer 8:361-75 (2008) doi:10.1038/nrc2374
Slusarski DC and Pelegri F. Calcium signaling in vertebrate embryonic patterning and morphogenesis. Dev Biol 307:1-13 (2007) doi:10.1016/j.ydbio.2007.04.043
